# ADIPOR2
Type: protein
Organism: Homo sapiens
Identifier: Q86V24
Protein name: Adiponectin receptor protein 2

Curated causal relations that act on it:
- ADIPOQ (Adiponectin) up-regulates ADIPOR2 by binding.
  Evidence (PMID 16622416; Homo sapiens): Two adiponectin receptors, adipor1 and adipor2, have recently been identified.
  Evidence (PMID 12802337; Homo sapiens, muscle, skeletal muscle): Expression of adipor1/r2 or suppression of adipor1/r2 expression by small-interfering rna supports our conclusion that they serve as receptors for globular and full-length adiponectin,